Reaction pattern (SMIRKS) and its reactant and product patterns
[#8:2]([H])-[c:12]1[c:7](-[#8:1]([H]))[c;R1:8]([#1,#6,#9,#17,#35,#53;A:3])[c;R1:9](-[!#16,#1:6])[c;R1:10](-[!#8!#16,#1:5])[c;R1:11]1-[#1,#6,#7:4]
[$([O-][N+](=O)c1ccccc1),$([#6;H3]-c1c(Cl)[c;H1]c(Cl)c([O;H1])c1[O;H1]),$([O;H1]c1[c;R1][c;R1][c;R1]c(C([#8-])=O)c1[O;H1]),$([O-][n+]1onc2ccccc12),$(cC(C=C)C(=O)C([O-])=O)]
[!#8!#16,#1:5]\[#6:10]=[#6:9](/[!#16,#1:6])-[#6:8]([#1,#6,#9,#17,#35,#53;A:3])-[#6:7](=[O:1])-[#6:12](-[#8-:2])=O.[#8-]-[#6:11](-[#1,#6,#7:4])=O

Rule vic-Dihydroxybenzenoid + 1-Amino-2-hydroxybenzenoid > 2-Oxopent-4-enoate derivative + Carboxylate + 2-Amino-2,4-dienoate derivate + Carboxylate: [#8:2]([H])-[c:12]1[c:7](-[#8:1]([H]))[c;R1:8]([#1,#6,#9,#17,#35,#53;A:3])[c;R1:9](-[!#16,#1:6])[c;R1:10](-[!#8!#16,#1:5])[c;R1:11]1-[#1,#6,#7:4]>>[!#8!#16,#1:5]\[#6:10]=[#6:9](/[!#16,#1:6])-[#6:8]([#1,#6,#9,#17,#35,#53;A:3])-[#6:7](=[O:1])-[#6:12](-[#8-:2])=O.[#8-]-[#6:11](-[#1,#6,#7:4])=O